# Dual specificity protein phosphatase 2 (gene DUSP2, UniProt Q05923, HMDBP02816, locus 2q11); also called Dual specificity protein phosphatase PAC-1

Organism: Homo sapiens
Type: enzyme
EC: 3.1.3.16, 3.1.3.48
Location: Nucleus
General function: Involved in phosphatase activity
Specific function: Regulates mitogenic signal transduction by dephosphorylating both Thr and Tyr residues on MAP kinases ERK1 and ERK2.
Domains: Rhodanese (PF00581), DSPc (PF00782)

## Reactions
Protein tyrosine phosphate + Water = protein tyrosine + Phosphate (experimental data)
A phosphoprotein + Water = a protein + Phosphate (experimental data)

## Associated metabolites
Phosphate; Calcium; Water

## Pathways
MAPK signaling pathway (map04010)

## Gene Ontology
Biological process: regulation of apoptotic process; endoderm formation
Cellular component: nucleoplasm
Function: phosphatase activity; map kinase tyrosine/serine/threonine phosphatase activity; phosphoprotein phosphatase activity; protein tyrosine phosphatase activity; catalytic activity; hydrolase activity; phosphoric ester hydrolase activity; protein tyrosine/serine/threonine phosphatase activity; hydrolase activity, acting on ester bonds
Molecular function: protein tyrosine/threonine phosphatase activity; MAP kinase tyrosine/serine/threonine phosphatase activity; protein tyrosine phosphatase activity
Process: cellular metabolic process; metabolic process; phosphorus metabolic process; protein amino acid dephosphorylation; dephosphorylation; phosphate metabolic process

## References
PMID 15815621, PMID 15489334, PMID 7681221, PMID 7590752, PMID 12575935